A lipid-related gene of Saccharomyces cerevisiae S288c (LIPID MAPS Proteome Database).

Similarity: Belongs to the UPF0057 (PMP3) family
Similarity: Belongs to the UPF0057 (PMP3) family. {ECO:0000305}.
Subcellular Location: Membrane; Multi-pass membrane protein. Lipid droplet. Note=Localized to punctate structures and lipid particles in the cytoplasm.
GO component: fungal-type vacuole membrane (IDA); integral component of membrane (ISM); lipid particle (IEA)
Domains: PMP3

Name of this entry: SNA2, Sna2p (Saccharomyces cerevisiae S288c).